# hsa-miR-128-3p

Organism: Homo sapiens
Source: DIANA-TarBase

Experimentally supported targets (207):
MDM4, SNRPB, TRAF3, ACVR1, MARS1, NF1, BEX3, HSP90AA1, PANK1, IREB2, BIRC3, UGCG, TM9SF3, RCAN1, SPRED1, PDHX, AAR2, CSNK1A1, LARP4, FOSL2, CBX6, TMED5, EFHD2, UBR4, CXXC1,
KPNA5, LTBP1, JAZF1, FNBP1, ENDOG, CNOT1, SLFN11, MSANTD3, ARID5B, SNX25, SRPRA, FN1, PFKL, PRPF8, ETNK1, GREM1, LLGL1, EIF5, HNRNPL, CXCL2, ASPH, LRIG1, ASB1, HNRNPF, SNAI2,
FCMR, AOX1, HIF1AN, APPBP2, IST1, GPS1, AARS1, FNDC3A, EPAS1, FIP1L1, AGO2, OTUD4, CDKN1A, TPR, RANGAP1, HBP1, GOLGA8B, RNF114, MINK1, BBX, BAZ1A, MED14, ZNRD2, TRIP12, EPB41,
SATB2, PALM2AKAP2, LMNB1, RBMS1, SP1, QKI, WDR1, ETS1, USP46, NXF1, NCKAP1, GNB1, MKNK2, ERLEC1, HMGA2, RND3, BMP2K, GATAD1, CTDSP2, COPS2, BLOC1S6, PRDM2, URGCP-MRPS24, RO60, LONRF1,
TES, PKIA, ANKRD44, RNF103, RTN4, MBTD1, THBS2, DGKZ, ITGB1, AMOTL1, NUDT21, RYBP, CAV1, MOCS3, CCDC117, CCDC28B, DCP2, LYSMD3, SPIN1, TGIF1, DYRK1A, CEP120, LMNB2, NDUFS4, AFF4,
NAV1, FAM217B, SLC25A51, TTC3, RNF38, LNPEP, KIF2A, SASH3, TMBIM6, ZNF292, SUCO, CCND1, FAM78A, BCL11A, UBE4A, PHB1, ADD3, WBP2, TRIO, MARS2, MFSD2A, SNRNP40, AHNAK, DENND2D, NFE2L2,
BIRC6, SERPINE2, NACC1, SMARCA2, SARAF, SEC61A1, POGLUT1, YAP1, TNRC6A, APCDD1L, RBM15, CHD3, PTPN14, PLXND1, TNRC18, ERCC2, SGMS1, SEMA7A, RREB1, MID1, BLOC1S5-TXNDC5, FLNA, MFN2, LY6G5B, ABL2,
MLLT10, SSH1, ZNF639, BTG2, LASP1, WNK1, DPF2, ASH2L, FUBP3, ZBTB18, SUZ12, SIKE1, CREBRF, SYNE1, AKIRIN1, NAA60, ZFHX3, RBPJ, PARK7, GATAD2B, MSN, PHLDA1, ARF3, NIN, DDX6,
ATP2B1, CKAP2, NFKBIA, TAF1B, NDUFC2, CEMIP, KPNB1
